CDK2
Organism: Homo sapiens

Complexes listed under this subunit:
- CDK2, CKS1B [PDB; PDB:1buh]
- CDK2, CDKN3 [PDB; PDB:1fq1]
- CCNB1, CDK2 [PDB; PDB:2jgz]
- SUN1, CDK2, SPDYA [PDB; PDB:7e34]
- CCNE1, CDK2, CRBN [PDB; PDB:9d0x]
- CDK2, CDKN1B, SPDYA [PDB; PDB:5uq3]
- RB1, CCNA2 x2, CDK2 x2 [PDB; PDB:1h25]
- CCNA2 x2, CDK2 x2, E2F1 [PDB; PDB:1h24]
- TP53, CCNA2 x2, CDK2 x2 [PDB; PDB:1h26]
- CCNA2 x2, CDK2 x2, RBL1 x2 [PDB; PDB:1h28]
- CCNA2 x2, CDK2 x2, ORC1 x2 [PDB; PDB:6p3w]
- CDK2 x2, SPDYA x2 [PDB; PDB:5uq2, PDB:5uq1]
- CCNA2 x2, CDK2 x2, CDC6 x2 [PDB; PDB:2cch, PDB:2cci]
- ADAR1-CDK2 complex: CDK2, ADAR [Compleat; PMID 17224799]
- CyclinA2-Cdk2 complex: CCNA2, CDK2, CCNA1 [Compleat; PMID 9371520]
- Cyclin B3-CDK2 complex: CDK2, CCNB3 [ComplexPortal; PMID 14755292]
- HT_DM_Cluster423: CCNE2, CCNE1, CDK2, CDK3 [Compleat; PMID 22036573]
- CCNA2 x2, CDK2 x2, CDKN1B [PDB; PDB:8bzo, PDB:1h27, PDB:1jsu, PDB:6ath]
- CyclinB1-Cdc2 complex: CCNB2, CDK1, CCNB1, CDK2 [Compleat; PMID 9371520]
- CDC2-CCNA2-CDK2 complex: CDK1, CCNA2, CDK2 [CORUM, Compleat; PMID 16009130]
- p27-cyclinE-CDK2 complex: CCNE1, CDK2, CDKN1B [CORUM, Compleat; PMID 17409098]
- E2F-1-DP-1-cyclinA-CDK2 complex: CDK2, CCNA1, E2F1, TFDP1 [CORUM; PMID 7969176]
- Cyclin A1-CDK2 complex: CDK2, CCNA1 [ComplexPortal, KEGG-MEDICUS; PMID 14755292]
- Cdc28p/Cln1p complex: CDK1, CDK11B, CDK2, EEF1A1, CDK3, CDK5 [Compleat; PMID 8319908]
- CyclinE/CDK2: CCNE2, CDK2 [ComplexPortal, KEGG-MEDICUS, SIGNOR; PMID 14755292, 15838514]
- Cdc28p/Cln3p complex: CCNB2, CDK1, CDK11B, CDK2, CDK3, CDK5, CCNP [Compleat; PMID 1316273]
- HT_DM_Cluster48: CCNB2, CDK1, CCNB1, CCNA2, CDK2, CKS2, CKS1B, CCNA1, CDC20, CCNB3 [Compleat; PMID 22036573]
- Cdc28p/Clb6p complex: CCNB2, CDK1, CCNB1, CCNA2, CDK11B, CDK2, CCNA1, CDK3, CDK5, CCNB3 [Compleat; PMID 8319908]
- HT_SC_Cluster39: CCNB2, CDK1, CCNB1, CCNA2, CDK11B, CDK2, CKS2, CKS1B, EEF1A1, CCNA1, CDK3, CDK5, CCNB3 [Compleat]
- S-phase-specific E2F-p107 complex: CCNA2, CDK2, RBL1, CCNA1, RBL2, TFDP1, TFDP2, E2F4, TFDP3 [Compleat; PMID 10082561]
- Cdc28p/Clb5p complex: CCNB2, CCNE2, CDK1, CCNB1, CCNA2, CDK11B, CDK2, CCNA1, CDK3, CDK5, CCNB3 [Compleat; PMID 8319908]
- RC complex (Replication competent complex): POLA1, CCNA2, CDK2, RFC4, RFC2, RFC1, RFC5, RFC3, POLA2 [CORUM, Compleat; PMID 12006500]
- RC complex during S-phase of cell cycle: PARP1, POLA1, TOP1, RPA2, LIG1, CCNA2, CDK2, RPA1, POLD1, RPA3, RFC2, RFC1, POLE [CORUM, Compleat; PMID 12006500]
- CyclinA2/CDK2: CCNA2 x2, CDK2 x2 [CORUM, Compleat, ComplexPortal, KEGG-MEDICUS, PDB, SIGNOR, SPIKE; PMID 14755292, 8475101; PDB:1qmz, PDB:7mkx, PDB:9gla, PDB:1oiu, PDB:5if1, PDB:1e9h, PDB:4fx3, PDB:4cfx]
- CDK2-CCNE1 complex: CCNE1, CDK2 [CORUM, Compleat, ComplexPortal, KEGG-MEDICUS, PDB, SPIKE; PMID 8560263, 14755292, 15838514; PDB:9d0v, PDB:9ob5, PDB:8vq4, PDB:7kjs, PDB:8h6t, PDB:1w98, PDB:5l2w, PDB:9ob3]